2-keto-3-deoxygluconate permease (kdgT, BWG_3579, UniProt C5A077); also called KDG permease

Organism: Escherichia coli K-12 MG1655
Location: Cell inner membrane; Multi-pass membrane protein
General function: Involved in 2-keto-3-deoxygluconate:hydrogen symporter activity
Specific function: The 2-keto-3-deoxygluconate permease transports the degraded pectin products into the bacterial cell, where they serve as carbon and energy sources. This is a hydrogen coupled transport system

Metabolites:
2-Keto-3-deoxy-D-gluconic acid

Gene Ontology:
Component: cell part; integral to membrane; intrinsic to membrane; membrane part
Function: 2-keto-3-deoxygluconate:hydrogen symporter activity; cation transmembrane transporter activity; cation:sugar symporter activity; ion transmembrane transporter activity; solute:cation symporter activity; substrate-specific transmembrane transporter activity; transmembrane transporter activity; transporter activity
Process: carbohydrate transport; establishment of localization; transport

References:
PMID 19376874